Dioxin degradation in Corynebacterium striatum
Subsystem of iCstr1116FB23 (BioModels MODEL2304270004), a genome-scale metabolic model of Corynebacterium striatum. It holds 1 reaction.

- 4-Hydroxy-2-oxopentanoate => Acetaldehyde + Pyruvate in the default. 4-hydroxy-2-oxopentanoate aldolase (EC 4.1.2.n4, 4.1.3.39), no gene assigned.